maytenonic acid
Mus musculus, Comparative Toxicogenomics Database, MeSH C001687

Maytenonic acid results in increased expression of mRNA:
- Gclc, Hmox1 (PMID 27751938)

Interactions in context:
- maytenonic acid inhibits the reaction [Lipopolysaccharides results in increased cleavage of CASP1 protein] (PMID 27751938)
- maytenonic acid promotes the reaction [Lipopolysaccharides results in increased expression of HMOX1 mRNA] (PMID 27751938)
- maytenonic acid promotes the reaction [Lipopolysaccharides results in increased expression of HMOX1 protein] (PMID 27751938)
- maytenonic acid inhibits the reaction [Lipopolysaccharides results in increased cleavage of IL1B protein] (PMID 27751938)
- maytenonic acid inhibits the reaction [Lipopolysaccharides results in increased expression of IL1B mRNA] (PMID 27751938)
- maytenonic acid inhibits the reaction [Lipopolysaccharides results in increased expression of IL6 mRNA] (PMID 27751938)
- maytenonic acid inhibits the reaction [Lipopolysaccharides results in increased expression of TNF mRNA] (PMID 27751938)

Effects on cell and tissue processes:
- maytenonic acid inhibits the reaction [Lipopolysaccharides results in increased nitric oxide biosynthetic process], in RAW 264.7 Cells (PMID 27751938)
